Curated chemical-gene interactions, Comparative Toxicogenomics Database
Organism: Apis mellifera

The compound results in increased activity of protein:
- HSTRPA (PMID 29445768)

Interactions in context:
- [the compound results in increased activity of HSTRPA protein] which results in increased uptake of Calcium (PMID 29445768)

Compound: cinnamaldehyde (MeSH C012843)
